Ghrelin Inhibits Post-Operative Adhesions via Blockage of the TGFB Signaling Pathway
Ghrelin Inhibits Post-Operative Adhesions via Blockage of the TGF-β Signaling Pathway. Enrica Bianchi, et al. PLoS One. 2016;11(4):e0153968. PMC4833425, Fig 6

A representative diagram characterizing the possible pathways by which ghrelin modulates the inflammatory response. Ghrelin binding to the GHSR receptor negatively modulates TGF-βR2, TGF-β3, TNF and IL13RA2 and up-regulates the inhibitory proteins SMAD7 and SMAD6, establishing the inhibition of TGF-β/Smads and p38-MAPK signaling pathways. This diagram was designed loading the fold change of ghrelin-treated samples versus controls into the Ingenuity pathway analysis software. Red highlighted genes represent overexpression and green represents underexpression of the factors of these pathways after ghrelin administration.

Possible Homo sapiens genes, matched automatically to the figure's text: TGFB2, TGFB1, TGFB3, TNF, IL13, IL13RA2, GHSR, TRAF6
